Pathway: protein lipoylation via endogenous pathway
Organism: Escherichia coli O127:H6 (strain E2348/69 / EPEC)

Class: Protein modification

Sub-pathway: protein N(6)-(lipoyl)lysine from octanoyl-[acyl-carrier-protein]
Step 1 of 2: Octanoyltransferase, gene lipB (E2348C_0530), UniProt B7UKS0, EC 2.3.1.181
  octanoyl-[ACP] + L-lysyl-[protein] = N(6)-octanoyl-L-lysyl-[protein] + holo-[ACP] + H(+) [RHEA:17665]
  Location: Cytoplasm
  Evidence for the pathway: by sequence model
Step 2 of 2: Lipoyl synthase, gene lipA (E2348C_0528), UniProt B7UKR9, EC 2.8.1.8
  [[Fe-S] cluster scaffold protein carrying a second [4Fe-4S](2+) cluster] + N(6)-octanoyl-L-lysyl-[protein] + 2 oxidized [2Fe-2S]-[ferredoxin] + 2 S-adenosyl-L-methionine + 4 H(+) = [[Fe-S] cluster scaffold protein] + N(6)-[(R)-dihydrolipoyl]-L-lysyl-[protein] + 4 Fe(3+) + 2 hydrogen sulfide + 2 5'-deoxyadenosine + 2 L-methionine + 2 reduced [2Fe-2S]-[ferredoxin] [RHEA:16585]
  Cofactors: [4Fe-4S] cluster
  Location: Cytoplasm
  Evidence for the pathway: by sequence model
